Pathway: hydrogen sulfide biosynthesis
Organism: Pseudomonas aeruginosa (strain ATCC 15692 / DSM 22644 / CIP 104116 / JCM 14847 / LMG 12228 / 1C / PRS 101 / PAO1)

Class: Sulfur metabolism

Sub-pathway: sulfite from sulfate
Member: Adenosine 5'-phosphosulfate reductase, gene cysH (PA1756), UniProt O05927, EC 1.8.4.10
  [thioredoxin]-disulfide + sulfite + AMP + 2 H(+) = adenosine 5'-phosphosulfate + [thioredoxin]-dithiol [RHEA:21976] PMID:10613872, PMID:11940598, PMID:16289027
  Cofactors: [4Fe-4S] cluster
  Location: Cytoplasm
  Evidence for the pathway: curator inference (PMID:11940598)
Step 1 of 3: Sulfate adenylyltransferase subunit 2, gene cysD (PA4443), UniProt O50273, EC 2.7.7.4
  sulfate + ATP + H(+) = adenosine 5'-phosphosulfate + diphosphate [RHEA:18133]
  Evidence for the pathway: by sequence model
Step 1 of 3: Bifunctional enzyme CysN/CysC, gene cysNC (PA4442), UniProt O50274, EC 2.7.7.4, 2.7.1.25
  sulfate + ATP + H(+) = adenosine 5'-phosphosulfate + diphosphate [RHEA:18133]
  adenosine 5'-phosphosulfate + ATP = 3'-phosphoadenylyl sulfate + ADP + H(+) [RHEA:24152]
Step 2 of 3: Adenylyl-sulfate kinase, gene cysC (PA1393), UniProt P57702, EC 2.7.1.25
  adenosine 5'-phosphosulfate + ATP = 3'-phosphoadenylyl sulfate + ADP + H(+) [RHEA:24152]
  Function: Catalyzes the synthesis of activated sulfate.
Step 2 of 3: Bifunctional enzyme CysN/CysC, gene cysNC (PA4442), UniProt O50274, EC 2.7.7.4, 2.7.1.25
  sulfate + ATP + H(+) = adenosine 5'-phosphosulfate + diphosphate [RHEA:18133]
  adenosine 5'-phosphosulfate + ATP = 3'-phosphoadenylyl sulfate + ADP + H(+) [RHEA:24152]
  Function: With CysD forms the ATP sulfurylase (ATPS) that catalyzes the adenylation of sulfate producing adenosine 5'-phosphosulfate (APS) and diphosphate, the first enzymatic step in sulfur assimilation pathway. APS synthesis involves the formation of a high-energy phosphoric-sulfuric acid anhydride bond driven by GTP hydrolysis by CysN coupled to ATP hydrolysis by CysD.
  Function: APS kinase catalyzes the synthesis of activated sulfate.
